STING1 (Homo sapiens): relations recorded in PhosphoSitePlus

STING1 has its phosphorylation controlled by EGFR [PMID 31527250, 32926474, 34933455, 37036972]; SRC [PMID 31527250, 32926474, 34933455, 37036972]; SYK [PMID 34933455]; TBK1 [PMID 18818105, 22579474, 24119841, 25636800, 26118643, 31527250 and 21 more]; ULK1 [PMID 24119841, 25636800, 26118643, 31527250, 32268090, 32351706 and 18 more]; ULK2 [PMID 24119841, 25636800, 26118643, 31527250, 32268090, 32351706 and 18 more].